Organism: Escherichia coli O157:H7

Member: Crotonobetainyl-CoA reductase, gene caiA (Z0045), UniProt P60586, EC 1.3.8.13
  4-(trimethylamino)butanoyl-CoA + oxidized [electron-transfer flavoprotein] + H(+) = crotonobetainyl-CoA + reduced [electron-transfer flavoprotein] [RHEA:51584]
  Cofactors: FAD
  Location: Cytoplasm
  Evidence for the pathway: by sequence model
Member: L-carnitine CoA-transferase, gene caiB (Z0044), UniProt Q8XA32, EC 2.8.3.21
  crotonobetainyl-CoA + (R)-carnitine = crotonobetaine + (R)-carnitinyl-CoA [RHEA:28526]
  4-(trimethylamino)butanoyl-CoA + (R)-carnitine = (R)-carnitinyl-CoA + 4-(trimethylamino)butanoate [RHEA:28418]
  Location: Cytoplasm
Member: Crotonobetaine/carnitine--CoA ligase, gene caiC (Z0043), UniProt Q8XA34, EC 6.2.1.48
  4-(trimethylamino)butanoate + ATP + CoA = 4-(trimethylamino)butanoyl-CoA + AMP + diphosphate [RHEA:55960]
  crotonobetaine + ATP + CoA = crotonobetainyl-CoA + AMP + diphosphate [RHEA:30079]
  (R)-carnitine + ATP + CoA = (R)-carnitinyl-CoA + AMP + diphosphate [RHEA:28514]
  Evidence for the pathway: by sequence model
Member: Carnitinyl-CoA dehydratase, gene caiD (Z0042), UniProt Q8XA35, EC 4.2.1.149
  (R)-carnitinyl-CoA = crotonobetainyl-CoA + H2O [RHEA:28338]
  Evidence for the pathway: by sequence model
Member: Carnitine operon protein CaiE, gene caiE (Z0041), UniProt Q8XA36
  Function: Overproduction of CaiE stimulates the activity of CaiB and CaiD.
  Evidence for the pathway: by sequence model
Member: L-carnitine/gamma-butyrobetaine antiporter, gene caiT (Z0046), UniProt Q8XA30
  4-(trimethylamino)butanoate(in) + (R)-carnitine(out) = 4-(trimethylamino)butanoate(out) + (R)-carnitine(in) [RHEA:29427]
  Location: Cell inner membrane; Multi-pass membrane protein
  Evidence for the pathway: by sequence model
Member: Protein FixA, gene fixA (Z0047), UniProt P60567
  Function: Required for anaerobic carnitine reduction. May bring reductant to CaiA.
  Evidence for the pathway: by sequence model
Member: Protein FixB, gene fixB (Z0048), UniProt Q8XA27
  Function: Required for anaerobic carnitine reduction. May bring reductant to CaiA.
  Evidence for the pathway: by sequence model
Member: Carnitine monooxygenase oxygenase subunit, gene yeaW (Z2845), UniProt P0ABR8, EC 1.14.13.239
  (R)-carnitine + NADH + O2 + H(+) = (3R)-3-hydroxy-4-oxobutanoate + trimethylamine + NAD(+) + H2O [RHEA:55396]
  (R)-carnitine + NADPH + O2 + H(+) = (3R)-3-hydroxy-4-oxobutanoate + trimethylamine + NADP(+) + H2O [RHEA:55368]
  Cofactors: [2Fe-2S] cluster, Fe cation
  Function: Converts carnitine to trimethylamine and malic semialdehyde.
  Evidence for the pathway: by sequence model

Pathway: carnitine metabolism (amine and polyamine metabolism) in Escherichia coli O157:H7.
